Pathway: L-leucine biosynthesis
Organism: Corynebacterium glutamicum (strain R)

Class: Amino-acid biosynthesis

Sub-pathway: L-leucine from 3-methyl-2-oxobutanoate
Step 1 of 4: 2-isopropylmalate synthase, gene leuA (cgR_0323), UniProt A4QAP0, EC 2.3.3.13
  3-methyl-2-oxobutanoate + acetyl-CoA + H2O = (2S)-2-isopropylmalate + CoA + H(+) [RHEA:21524]
  Cofactors: Mg(2+)
  Location: Cytoplasm
  Evidence for the pathway: by sequence model
Step 2 of 4: 3-isopropylmalate dehydratase large subunit, gene leuC (cgR_1390), UniProt A4QDS8, EC 4.2.1.33
  (2R,3S)-3-isopropylmalate = (2S)-2-isopropylmalate [RHEA:32287]
  Cofactors: [4Fe-4S] cluster
  Evidence for the pathway: by sequence model
Step 2 of 4: 3-isopropylmalate dehydratase small subunit, gene leuD (cgR_1391), UniProt A4QDS9, EC 4.2.1.33
  (2R,3S)-3-isopropylmalate = (2S)-2-isopropylmalate [RHEA:32287]
  Evidence for the pathway: by sequence model
Step 3 of 4: 3-isopropylmalate dehydrogenase, gene leuB (cgR_1364), UniProt A4QDP9, EC 1.1.1.85
  (2R,3S)-3-isopropylmalate + NAD(+) = 4-methyl-2-oxopentanoate + CO2 + NADH [RHEA:32271]
  Cofactors: Mg(2+), Mn(2+)
  Location: Cytoplasm
  Evidence for the pathway: by sequence model
